Pathway figure: Methylation silencing CDH23 is a poor prognostic marker in diffuse large B-cell lymphoma
Paper: Methylation silencing CDH23 is a poor prognostic marker in diffuse large B-cell lymphoma. Baoping Cao, et al. Aging (Albany NY). 2021 Jul 15;13(13):17768-17788. PMC8312441, F7
Text mining of the figure suggests these Homo sapiens genes: CDH24, CDH17, PCDHB7, CDH16, DCHS1, CDH13, CDHR1, CDK1, CKS1B, CKS2, CDH7, CCNE2, DCHS2, CDC25A, PKMYT1, E2F1, CCNB2, RBL1, CDH23, CDHR2, WEE1, TFDP1, CCNB1, PCDHGA12, RBL2, E2F4, CDK2, CDKN1B, CCNA1, CDKN1A, CCNE1, RDX, CDH26, PCDHB4, PCDH15, E2F2, TFDP2, NF2

Caption: Protein-protein interaction network of CDH23 and its target proteins (GeneMANIA). (A) Protein-protein interaction network of CDH23. The gene set enriched in the target network of CDH23 was explored via Protein-protein interaction (PPI) network and functional analysis. Distinct colors of the network edge indicate the bioinformatic methods applied: physical interactions, co-expression, predicted, co-localization, pathway, genetic interactions and shared protein domains. The distinct colors for the network nodes show the biological functions of the sets of enrichment genes, including cell-cell adhesion, adherens junction organization, microvillus, neuromuscular process, sensory perception of sound and photoreceptor cell maintenance. (B) Protein-protein interaction network of CDH23 target proteins, including CDK1, CDK2, E2F1 and E2F4. Distinct colors of the network edge indicate the bioinformatic methods applied: physical interactions, co-expression, predicted, co-localization, pathway, genetic interactions and shared protein domains. The distinct colors for the network nodes show the biological functions of the sets of enrichment genes, including cell cycle checkpoint, regulation of cell cycle phase transition, DNA damage checkpoint, DNA integrity checkpoint, response to transforming growth factor beta, Ras protein signal transduction and nucleus organization.
